Fibroproliferative airway lesions
Key event 1587, AOP-Wiki

Level of organisation: Tissue
Upstream events: Increase, Inflammation; Epithelial Mesenchymal Transition
Downstream events: Bronchiolitis obliterans

Part of:
- α-diketone-induced bronchiolitis obliterans (AOP 280, as key event)

How it works:
Repeated exposure to α-diketones might result in the loss of the regenerative capacity of the airway epithelium, e.g. due to insufficient residual stem cells. Sustained loss of the epithelial cells might lead to damage to the underlying basement membrane and exposure of the lamina propria. Fibroblast in the lamina propria are activated and start to proliferate and elaborate collagen matrix. Cytokines and growth factors released by epithelial cells and infiltrated neutrophils may promote the migration and proliferation of fibroblasts into the airway lumen. The initially fibromyxoid tissue is gradually replaced by mature connective tissue that is rich in collagen (rats, Flake & Morgan 2017).

How it is measured or detected:
Fibroproliferative airway lesions can be observed in biopsies of α-diketone exposed laboratory animals in a dose dependent manner using various tissue stainings of histological specimen. (rats, Morgan et al. 2016, Flake & Morgan 2017)

References:
Flake, G. P., & Morgan, D. L. (2017). Pathology of diacetyl and 2,3-pentanedione airway lesions in a rat model of obliterative bronchiolitis. Toxicology, 388, 40–47. https://doi.org/10.1016/j.tox.2016.10.013
Morgan, D. L., Jokinen, M. P., Johnson, C. L., Price, H. C., Gwinn, W. M., Bousquet, R. W., & Flake, G. P. (2016). Chemical Reactivity and Respiratory Toxicity of the alpha-Diketone Flavoring Agents: 2,3-Butanedione, 2,3-Pentanedione, and 2,3-Hexanedione. Toxicologic Pathology, 44(5), 763–783. https://doi.org/10.1177/0192623316638962